Compound: 2-Acyl-sn-glycero-3-phosphoserine
KEGG compound C05974
Also called: 2-Acyl-1-lyso-phosphatidylserine

Properties:
  Formula: C7H13NO9PR

Reactions:
  Phosphatidylserine + H2O <=> 2-Acyl-sn-glycero-3-phosphoserine + Fatty acid (R04034, EC 3.1.1.111, 3.1.1.32)

Pathways:
  Glycerophospholipid metabolism (map00564)

Classification:
  Lipids > GP  Glycerophospholipids > GP03 Glycerophosphoserines > GP0305 Monoacylglycerophosphoserines

Comment:
  Generic compound in reaction hierarchy

Cross-references:
  PubChem: 8254
